Automatic matches of the figure's words to Homo sapiens gene names (unchecked): CTNNB1, LEF1, LRP5, LRP6, HK2, LDHA, RUNX2

Caption: Illustration of a hypothetical model in which TgESPs regulate aerobic glycolysis to promote osteogenic differentiation through the Wnt/β-catenin signaling pathway. TgESPs, Toxoplasma gondii excretory/secretory proteins; 2-DG, 2-deoxy-D-glucose; HK2, hexokinase-2; LDHA, lactate dehydrogenase A; PFKFB3, 6-phosphofructo-2-kinase/fructose-2,6-biphosphatase 3; PKM2, pyruvate kinase M2; G-6-P, glucose-6-phosphate; PEP, phospho-enol-pyruvate; Runx2, RUNX family transcription factor 2; OPN, osteopontin; OSX, osterix; ENO, enolase; LEF1, lymphoid enhancer binding factor 1; DVL3, dishevelled segment polarity protein 3; GSK3β, glycogen synthase kinase 3β; Ck1, casein kinase 1
Paper: Toxoplasma gondii excretory/secretory proteins promotes osteogenic differentiation of bone marrow mesenchymal stem cells via aerobic glycolysis mediated by Wnt/β-catenin signaling pathway. Weiqiang Zhan, et al. Int J Mol Med. 2023 Oct;52(4). PMC10483926, F7
Pathway figure: Illustration of a hypothetical model in which TgESPs regulate aerobic glycolysis to promote osteogenic differentiation through the Wnt/Beta-catenin signaling pathway
